MNXR188786: Cholate- Coenzyme A Ligase

Reaction: deoxycholoyl-CoA + diphosphate + AMP = ATP + CoA + deoxycholate
Mass and charge balanced.
Compounds:
- deoxycholoyl-CoA (MNXM1104465; chebi:58810), C45H70N7O19P3S, charge -4, SMILES C[C@H](CCC(=O)SCCNC(=O)CCNC(=O)[C@H](O)C(C)(C)COP(=O)([O-])OP(=O)([O-])OC[C@H]1O[C@@H](N2C=NC3=C2N=CN=C3N)[C@H](O)[C@@H]1OP(=O)([O-])[O-])[C@H]1CC[C@H]2[C@@H]3CC[C@@H]4C[C@H](O)CC[C@]4(C)[C@H]3C[C@H](O)[C@]12C
- diphosphate (MNXM11; chebi:33019), HO7P2, charge -3, SMILES [H]OP(=O)([O-])OP(=O)([O-])[O-]
- AMP (MNXM728294; chebi:456215), C10H12N5O7P, charge -2, SMILES NC1=NC=NC2=C1N=CN2[C@@H]1O[C@H](COP(=O)([O-])[O-])[C@@H](O)[C@H]1O
- ATP (MNXM3; chebi:30616), C10H12N5O13P3, charge -4, SMILES NC1=NC=NC2=C1N=CN2[C@@H]1O[C@H](COP(=O)([O-])OP(=O)([O-])OP(=O)([O-])[O-])[C@@H](O)[C@H]1O
- CoA (MNXM727276; chebi:57287), C21H32N7O16P3S, charge -4, SMILES CC(C)(COP(=O)([O-])OP(=O)([O-])OC[C@H]1O[C@@H](N2C=NC3=C2N=CN=C3N)[C@H](O)[C@@H]1OP(=O)([O-])[O-])[C@@H](O)C(=O)NCCC(=O)NCCS
- deoxycholate (MNXM738432; chebi:23614), C24H39O4, charge -1, SMILES C[C@H](CCC(=O)[O-])[C@H]1CC[C@H]2[C@@H]3CC[C@@H]4C[C@H](O)CC[C@]4(C)[C@H]3C[C@H](O)[C@]12C
EC numbers: 6.2.1.7 (cholate--CoA ligase)

The same reaction in each source database:
- BiGG RE2635C (Cholate- Coenzyme A Ligase): AMP C10H12N5O7P + Diphosphate + Deoxycholoyl-CoA = ATP C10H12N5O13P3 + Coenzyme A + Deoxycholate
- BiGG RE2635R (Cholate- Coenzyme A Ligase): AMP C10H12N5O7P + Diphosphate + Deoxycholoyl-CoA = Coenzyme A + ATP C10H12N5O13P3 + Deoxycholate
- Rhea 47128: deoxycholate + ATP + CoA = deoxycholoyl-CoA + AMP + diphosphate
- VMH RE2635C: ATP + Coenzyme A + deoxycholic acid => AMP + Diphosphate + deoxycholoyl-CoA
- VMH RE2635R: ATP + Coenzyme A + deoxycholic acid => AMP + Diphosphate + deoxycholoyl-CoA
